MNXR164613: limonene dehydrogenase

Reaction: a reduced two electron carrier + perillyl alcohol = limonene + Acceptor + H2O
Not balanced or not checked.
EC numbers: 1.17.99.8 (limonene dehydrogenase)

The same reaction in each source database:
- MetaCyc RXN-20143: limonene + H2O + an oxidized electron carrier => perillyl alcohol + a reduced two electron carrier
